Organism: Arabidopsis thaliana
Source: UbiBrowser, known E3 ligase substrates

Substrates (3):
- IAA12 (AUX/IAA transcriptional regulator family protein): PMID 22199232
- IAA7 (indole-3-acetic acid 7): PMID 22199232
- SHY2 (AUX/IAA transcriptional regulator family protein): PMID 22199232

E3 family: Other
E3 ubiquitin ligase: TIR1 (F-box/RNI-like superfamily protein)
